Automatic matches of the figure's words to Homo sapiens gene names (unchecked): HIF1A, ARNT, SAMD9L

Caption: Reporter gene assay for HIF-1 activity. During normoxia, the HIF-1α subunit is degraded by the ubiquitin-proteosome pathway. In this case, the absence of ß-lactamase expression leaves the fluorescent substrate molecule, which contains coumarin and fluorescein. Excitation of the coumarin results in fluorescence resonant energy transfer to the fluorescein moiety, resulting in the emission of green fluorescent signal (530 nm). However, under hypoxic conditions, HIF-1α heterodimerizes with the HIF-1ß subunit and translocates to the nucleus. Next, the HIF-1 complex binds to HRE regulatory sequences upstream of target genes. In this assay, stimulation under hypoxic conditions results in the transcription of ß-lactamase, which cleaves the fluorescent substrate molecule, disrupting energy transfer. Excitation of the coumarin molecule in the presence of ß-lactamase enzyme activity results in a blue fluorescence signal (460 nm). The ratio of the blue:green signals provides a normalized reporter response.
Paper: The Future of Toxicity Testing: A Focus on In Vitro Methods Using a Quantitative High Throughput Screening Platform. Sunita J. Shukla, et al. Drug Discov Today. ;15(23-24):997-1007. PMC2994991, F6
Pathway figure: Reporter gene assay for HIF-1 activity
